ACADS
Type: protein
Organism: Homo sapiens
Identifier: P16219
Protein name: Short-chain specific acyl-CoA dehydrogenase, mitochondrial

Targets:
1. ACADS up-regulates the quantity of FADH2(2-) (small molecule) by chemical modification. PMID 21237683, PMID 11134486
2. ACADS up-regulates the quantity of crotonoyl-CoA(4-) (small molecule) by chemical modification. PMID 11134486
3. ACADS up-regulates the quantity of trans-hex-2-enoyl-CoA(4-) (small molecule) by chemical modification. PMID 21237683
4. ACADS down-regulates the quantity of FAD(3-) (chemical) by chemical modification. PMID 11134486, PMID 21237683
5. ACADS down-regulates the quantity of butyryl-CoA(4-) (small molecule) by chemical modification. PMID 11134486
6. ACADS down-regulates the quantity of hexanoyl-CoA(4-) (small molecule) by chemical modification. PMID 21237683